ANS1 (SGD:S000001168)
GO-CAM causal activity model. Organism: Saccharomyces cerevisiae S288C.

Annotated activities:
- ANS1 has no recorded biological process [GO_REF:0000015]
- ANS1 has no recorded molecular function [GO_REF:0000015]
Other statements:
- ANS1 (located in fungal-type vacuole) [PMID 26928762]